MNXR163654: sterol,[reduced NADPH---hemoprotein reductase]:oxygen oxidoreductase (14-methyl cleaving)

Reaction: formate (MNXM39) + 3 [Oxidized NADPH---hemoprotein reductase] (MNXM729103) + Delta14-Steroid (MNXM814701) + 4 H2O (WATER) = 3 [Reduced NADPH---hemoprotein reductase] (MNXM728239) + 3 O2 (MNXM735438) + 14alpha-Methylsteroid (MNXM814700)
Not balanced or not checked.
Compounds:
- formate (MNXM39; chebi:15740), CHO2, charge -1, SMILES [H]C(=O)[O-]
- [Oxidized NADPH---hemoprotein reductase] (MNXM729103; keggC:C03161)
- Delta14-Steroid (MNXM814701; keggC:C21919), C19H30, charge 0, SMILES CC12CCC=C1C1CCC3CCCCC3(C)C1CC2
- H2O (WATER; mnx:WATER), H2O, charge 0, SMILES [H]O[H]
- [Reduced NADPH---hemoprotein reductase] (MNXM728239; keggC:C03024)
- O2 (MNXM735438; chebi:15379), O2, charge 0, SMILES O=O
- 14alpha-Methylsteroid (MNXM814700; keggC:C21918), C20H34, charge 0, SMILES CC12CCCCC1CCC1C2CCC2(C)CCC[C@@]12C
EC numbers: 1.14.14.154 (sterol 14alpha-demethylase)

The same reaction in each source database:
- KEGG R12118 (sterol,[reduced NADPH---hemoprotein reductase]:oxygen oxidoreductase (14-methyl cleaving)): 14alpha-Methylsteroid + 3 [Reduced NADPH---hemoprotein reductase] + 3 Oxygen <=> Delta14-Steroid + Formate + 3 [Oxidized NADPH---hemoprotein reductase] + 4 H2O
